RHEA:58920: pterocarpan synthase

Enzyme classification: EC 4.2.1.139, pterocarpan synthase
Equation: (3S,4R)-7,2'-dihydroxy-4'-methoxyisoflavanol = (+)-medicarpin + H2O
Left side:
- (3S,4R)-7,2'-dihydroxy-4'-methoxyisoflavanol: CHEBI:142866; formula C16H16O5, charge 0; SMILES COc1ccc([C@H]2COc3cc(O)ccc3[C@@H]2O)c(O)c1
Right side:
- (+)-medicarpin: CHEBI:6714; formula C16H14O4, charge 0; SMILES COc1ccc2c(c1)O[C@@H]1c3ccc(O)cc3OC[C@H]21
- H2O [water]: CHEBI:15377; formula H2O, charge 0; SMILES O
Reaction SMILES (left to right): COC1=CC=C([C@H]2COC3=CC(O)=CC=C3[C@@H]2O)C(O)=C1>>[H][C@]12COC3=C(C=CC(O)=C3)[C@@]1([H])OC1=CC(OC)=CC=C12.[H]O[H]
Status: approved, chemically balanced.
Cross-references: MetaCyc RXN-18736

Enzymes curated in Swiss-Prot (2 proteins, 2 organisms):
- Glycine max (Soybean) (Glycine hispida): PTS1, Pterocarpan synthase 1 (I1JNN8; physiological direction left-to-right; experimental; PMID:28394400)
- Glycyrrhiza echinata (Licorice): PTS1, Pterocarpan synthase 1 (A0A1V1FH01; physiological direction left-to-right; experimental; PMID:28394400)

Literature: PMID:7805842, PMID:8071365, PMID:28394400
